A biochemical reaction

[Equation]
S-Adenosyl-L-methionine + (S)-Norreticuline <=> S-Adenosyl-L-homocysteine + (S)-Reticuline

[Compounds]
- S-Adenosyl-L-methionine (C00019, C15H22N6O5S)
- S-Adenosyl-L-homocysteine (C00021, C14H20N6O5S)
- (S)-Reticuline (C02105, C19H23NO4)
- (S)-Norreticuline (C06520, C18H21NO4)

[Substrate-product pairs]
- S-Adenosyl-L-methionine / S-Adenosyl-L-homocysteine (RC00003)
- (S)-Reticuline / (S)-Norreticuline (RC01198)

[Pathways]
- Isoquinoline alkaloid biosynthesis (map00950)
- Biosynthesis of secondary metabolites (map01110)

This reaction is S-adenosyl-L-methionine:(RS)-1-benzyl-1,2,3,4-tetrahydroisoquinolie N- methyltransferase.
KEGG reaction R05211

[Enzymes]
- (RS)-1-benzyl-1,2,3,4-tetrahydroisoquinoline N-methyltransferase (EC 2.1.1.115)

[Orthologs]
- (RS)-1-benzyl-1,2,3,4-tetrahydroisoquinoline N-methyltransferase (CNMT, K13384)
